Pofut3 (MGI:MGI:2384748)
GO-CAM causal activity model. Organism: Mus musculus.

Annotated activities:
- Pofut3 has alpha-(1->3)-fucosyltransferase activity [direct assay: PMID 23986452]
- Pofut3 acts causally upstream of or within neuronal stem cell population maintenance [mutant phenotype: PMID 23986452]
- Pofut3 acts causally upstream of or within cerebral cortex radially oriented cell migration (results in movement of neuroblast (sensu Vertebrata)) [mutant phenotype: PMID 23986452]